Impact of Oxidative Stress of Environmental Origin on the Onset of Placental Diseases
The Impact of Oxidative Stress of Environmental Origin on the Onset of Placental Diseases. Camino San Martin Ruano, et al. Antioxidants (Basel). 2022 Jan;11(1):106. PMC8773163, F3

A brief graphic summary of the mechanistic impacts of environmental exposure through oxidative stress alterations in the human placenta, as detailed in the text of this review. At the center of this graph is the mitochondria which is the major producer of oxidative stress (ROS = Reactive Oxygen Species, and RNS = Reactive Nitrogen Species). The red dashed arrows relate to the generation of oxidative stress; the box on the upper left summarizes the antioxidant mechanisms that will fight against oxidative stress (the balance GSH/GSSG, the Superoxide Dismutases, the Glutathione peroxidases, the Catalase). The effect of OS on biomolecules appears on proteins, DNA and lipids as shown in the hexagon in the middle of the figure, with specific chemical modifications. Below, the placenta on which this review is focused is presented, part of the oxidative stress response being triggered in this organ by the activation of the P38/MAPK pathway. In black are the sources of oxidative stress in the human placenta that are described in this paper (Metalloids and Metals, Tobacco smoke and Atmospheric particulate matter). In Blue boxes at the right part of the figure are presented specific chemicals that are part of the placental regulation of oxidative stress, acting either on ROS production or modulation of ROS detoxification that is further detailed in the text. Other abbreviations: ETC = Electron Transport Chain, NOX = Nitric Oxidases, sFLT1 = Soluble FMS-Like Tyrosine kinase 1, sENG = soluble Endoglin, CO = Carbon Monoxide, TOCP = Tri-ortho-cresyl phosphate.
